pyridoxal phosphate gamma-glutamyl hydrazone
Mus musculus, Comparative Toxicogenomics Database, MeSH C003257

Pyridoxal phosphate gamma-glutamyl hydrazone results in decreased activity of protein:
- Gad1, Pdxk (PMID 171340)
